TRAIL induced apoptotic pathway with involvement of cathepsin B
Cathepsin B mediates TRAIL-induced apoptosis in oral cancer cells. Nagathihalli S. Nagaraj, et al. J Cancer Res Clin Oncol. ;132(3):171-183. PMC5774671, F9

Model for TRAIL induced apoptotic pathway with involvement of cathepsin B. TRAIL binding to DR4 or DR5 stimulates recruitment and activation of caspase-8 which directly, or indirectly through activation by CB, cleaves Bid. The cleaved Bid is translocated from the cytosol to the mitochondria where it promotes cytochrome c release. Cleavage of Bid, release of cytochrome c and activation of downstream executioner caspases promotes cell death pathways

Text mining of the figure suggests these Homo sapiens genes: PARP1, PARP2, CASP3, CASP4, CASP2, CASP6, PARP3, TNFSF10, PARP6, PARP9, PARP12, PARP8, TNKS2, PARP15, PARP10, TNKS, CASP5, CASP10, PARP11, CASP12, CASP14, CASP1, PARP16, CASP7, CASP8, PARP4, TIPARP, PARP14, CASP9
